# LldR regulon

Organism: Desulfovibrio desulfuricans G20
Source: RegPrecise 3
Regulator type: Transcription factor
Regulation mode: repressor
Size: 2 genes in 1 operons
Method: comparative genomics reconstruction; positions are relative to the first gene's start codon

Regulated operons:
Operon lldR-lldX
  Site: AAGTGGTCAGACCAATT at -31 (score 5.8)
  lldR (Dde_1244): Lactate-responsive regulator LldR, GntR family
  lldX (Dde_1245): predicted lactate permease, DUF81 family

Biological process: Lactate utilization
Effector: L-lactate
Regulator family: GntR/Others
Regulator locus tag: Dde_0749, Dde_1244
Regulog: LldR - Desulfovibrionales
